Pathway figure: Biosynthetic pathway of serotonin in plants.,
Paper: Phytoserotonin. Akula Ramakrishna, et al. Plant Signal Behav. 2011 Jun;6(6):800-809. PMC3218476, F1
